Organism: Rattus norvegicus
Source: UbiBrowser, known E3 ligase substrates

Substrates (1):
- Nfkbia (NFKB inhibitor alpha): PMID 32463919

E3 family: RING
E3 ubiquitin ligase: Trim8 (tripartite motif-containing 8)
